Candidate Homo sapiens genes, from OCR of the figure and alias matching: NLRP3, MARK4, MFN2, MAVS, GSDMD

Caption: Current model of NLRP3 subcellular localization during its activation process.Notes: Primed NLRP3 is both cytosolic and associated with endoplasmic reticulum (eR). Upon activation, NLRP3 is recruited to mitochondria-associated ER membranes (MAMs) by co-migration with MARK4 along microtubules (1). NLRP3 is stabilized in the MAMs through its interaction with cardiolipin, MAVS, cFLIPL, Mfn 2, and oxidized mtDNA at the surface of the mitochondria (2). Upon NLRP3 activation, ASC relocates from the nucleus to the mitochondria network (3), which approaches the ER in a microtubule-dependent manner (4). NLRP3 associates with ASC in the MAMs (5). Phosphorylation of NLRP3 by Golgi-associated PKD leads to the release of NLRP3/ASC complex from the MAMs (6) and assembly of a single speck at the centrosome (7). Autophagy dampens inflammation by targeting the inflammasome (8), while release of ASC speck from pyroptotic cells propagates the inflammatory signal to neighboring cells (9).Abbreviations: MAVS, mitochondrial antiviral signaling; mtDNA, mitochondrial DNA; ASC, apoptosis-associated speck-like protein containing a CARD domain; PKD, protein kinase D; mtDNA, mitochondrial DNA; GSDMD, gasdermin-D.
Paper: Spotlight on the NLRP3 inflammasome pathway. Marine Groslambert, et al. J Inflamm Res. 2018;11:359-374. PMC6161739, Figure 5
Pathway figure: Current model of NLRP3 subcellular localization during its activation process.Notes: Primed NLRP3 is both cytosolic and associated with endoplasmic reticulum (eR)
